PELI2: innate immunity interactions
Curated in InnateDB. Organism: Homo sapiens.

Complex of 3 interactors (physical association). coimmunoprecipitation, macrophage, ascites, PMID 16831874
IRAK4 interacts with PELI2 (physical association). coimmunoprecipitation, kidney cell line, PMID 12860405; two hybrid, PMID 12860405; enzymatic study, PMID 12860405
PELI2 interacts with IRAK1 (physical association). anti bait coimmunoprecipitation, PMID 16884718; pull down, kidney cell line, PMID 19081057; affinity chromatography technology, PMID 17675297; affinity chromatography technology, PMID 15917247; affinity chromatography technology, PMID 12860405; affinity chromatography technology, PMID 16884718
PELI2 physically interacts with IRAK1 (physical interaction). anti tag coimmunoprecipitation, kidney cell line, PMID 12860405; enzymatic study, PMID 12860405; coimmunoprecipitation, PMID 12860405
PELI2 physically interacts with MAP3K7 (physical interaction). anti tag coimmunoprecipitation, kidney cell line, PMID 12804775
PELI2 physically interacts with TRAF6 (physical interaction). anti tag coimmunoprecipitation, kidney cell line, PMID 12804775
Phosphorylation of PELI2 by SRPK1 (phosphorylation reaction; SRPK1 as enzyme, PELI2 as enzyme target). protein kinase assay, PMID 23602568
Phosphorylation of IRAK1 by PELI2 (phosphorylation; PELI2 as enzyme, IRAK1 as enzyme target). in-gel kinase assay, kidney cell line, PMID 12860405